KDM2A
Type: protein
Organism: Homo sapiens
Identifier: Q9Y2K7
Protein name: Lysine-specific demethylase 2A

Curated causal relations that act on it:
2-oxoglutarate(2-) (small molecule) up-regulates the activity of KDM2A by chemical activation.
  Evidence (PMID 29981745): Histone lysine demethylases (KDMs) are 2-oxoglutarate-dependent dioxygenases (2-OGDDs) that regulate gene expression by altering chromatin structure.  2-OG is a central intermediate of the Krebs cycle, where it is produced by isocitrate dehydrogenase (IDH) isoenzymes 2 and 3.

EPAS1 (Endothelial PAS domain-containing protein 1) increases the expression of KDM2A by transcriptional regulation.
  Evidence (PMID 32938217; Homo sapiens): To this end, we confirm that KDM3A, KDM4B, KDM4C, KDM5B, KDM5C, and KDM62 are direct targets of HIF-1a while extent the list of known targets to KDM2A, KDM2B, KDM4D, KDM5A, and KDM6A. The results demonstrated that majority of the KDMs were similarly induced (KDM2A, KDM2B, KDM3A, KDM4B, KDM4C, KDM4D, KDM5A, KDM5B, KDM5C, KDM6B, and KDM7A) or repressed (KDM NO66 and KDM1A) by both HIF-1a and HIF-2a.

HIF1A (Hypoxia-inducible factor 1-alpha) increases the expression of KDM2A by transcriptional regulation.
  Evidence (PMID 32938217; Homo sapiens): To this end, we confirm that KDM3A, KDM4B, KDM4C, KDM5B, KDM5C, and KDM62 are direct targets of HIF-1a while extent the list of known targets to KDM2A, KDM2B, KDM4D, KDM5A, and KDM6A. The results demonstrated that majority of the KDMs were similarly induced (KDM2A, KDM2B, KDM3A, KDM4B, KDM4C, KDM4D, KDM5A, KDM5B, KDM5C, KDM6B, and KDM7A) or repressed (KDM NO66 and KDM1A) by both HIF-1a and HIF-2a.